1-hexadecanoyl-2-(9Z,12Z-octadecadienoyl)-sn-glycero-3-phosphoethanolamine + N-(acetyl)-sphing-4-enine = 2-(9Z,12Z)-octadecadienoyl-sn-glycero-3-phosphoethanolamine + 1-hexadecanoyl-N-(acetyl)-sphing-4-enine
Rhea reaction RHEA:38831

Left side:
- 1-hexadecanoyl-2-(9Z,12Z-octadecadienoyl)-sn-glycero-3-phosphoethanolamine [1-hexadecanoyl-2-(9Z,12Z-octadecadienoyl)-sn-glycero-3-phosphoethanolamine zwitterion]: CHEBI:73008; formula C39H74NO8P, charge 0; SMILES CCCCC/C=C\C/C=C\CCCCCCCC(=O)O[C@H](COC(=O)CCCCCCCCCCCCCCC)COP(=O)([O-])OCC[NH3+]
- N-(acetyl)-sphing-4-enine [N-acetylsphingosine]: CHEBI:46979; formula C20H39NO3, charge 0; SMILES CCCCCCCCCCCCC/C=C/[C@@H](O)[C@H](CO)NC(C)=O
Right side:
- 2-(9Z,12Z)-octadecadienoyl-sn-glycero-3-phosphoethanolamine [2-linoleoyl-sn-glycero-3-phosphoethanolamine zwitterion]: CHEBI:76090; formula C23H44NO7P, charge 0; SMILES CCCCC/C=C\C/C=C\CCCCCCCC(=O)O[C@H](CO)COP(=O)([O-])OCC[NH3+]
- 1-hexadecanoyl-N-(acetyl)-sphing-4-enine [1-O-palmitoyl-N-acetylsphingosine]: CHEBI:76077; formula C36H69NO4, charge 0; SMILES CCCCCCCCCCCCC/C=C/[C@@H](O)[C@H](COC(=O)CCCCCCCCCCCCCCC)NC(C)=O
Reaction SMILES (left to right): [H][C@@](COC(=O)CCCCCCCCCCCCCCC)(COP(=O)([O-])OCC[NH3+])OC(=O)CCCCCCC/C=C\C/C=C\CCCCC.CCCCCCCCCCCCC/C=C/[C@@H](O)[C@H](CO)NC(C)=O>>CCCCC/C=C\C/C=C\CCCCCCCC(=O)O[C@H](CO)COP(=O)([O-])OCC[NH3+].CCCCCCCCCCCCC/C=C/[C@@H](O)[C@H](COC(=O)CCCCCCCCCCCCCCC)NC(C)=O
Status: approved, chemically balanced.
Specific form of: N-(acetyl)-sphing-4-enine + a 1,2-diacyl-sn-glycero-3-phosphoethanolamine = 1-O-acyl-N-(acetyl)-sphing-4-enine + a 2-acyl-sn-glycero-3-phosphoethanolamine (RHEA:44536)

Enzymes curated in Swiss-Prot (5 proteins, 5 organisms):
- Mus musculus (Mouse): Pla2g15, Lysosomal phospholipase A and acyltransferase (Q8VEB4; physiological direction left-to-right; experimental; PMID:16837646)
- Bos taurus (Bovine): PLA2G15, Lysosomal phospholipase A and acyltransferase (Q8WMP9; physiological direction left-to-right; by similarity)
- Canis lupus familiaris (Dog) (Canis familiaris): PLA2G15, Lysosomal phospholipase A and acyltransferase (Q6XPZ3; physiological direction left-to-right; by similarity)
- Homo sapiens (Human): PLA2G15, Lysosomal phospholipase A and acyltransferase (Q8NCC3; physiological direction left-to-right; by similarity)
- Rattus norvegicus (Rat): Pla2g15, Lysosomal phospholipase A and acyltransferase (Q675A5; physiological direction left-to-right; by similarity)

Literature: PMID:16837646
